EC 1.8.1.7: glutathione-disulfide reductase (BRENDA) (part 13 of 17)
Reaction: 2 glutathione +

Post-translational modification:
- dual-targeted enzyme contains overlapping targeting signals for import into mitochondria and chloroplasts; Pisum sativum [Chew 2003]
- glutathione reductase is not post-transcriptionally regulated; Triticum aestivum, Hordeum vulgare [Bashir 2007]
- phosphoprotein; Lithobates sylvaticus [Dawson 2017]

Variants:
- N278 at the vicinity of NADP-binding pocket is artificially glycosylated when heterogeneously overexpressed in Pichia pastoris. The highly motile oligosaccharide chain linked to N278 of the recombinant Glr1 interferes with the entry of NADPH, wich results in a dramatic increase of Km for NAPDH and a significant decrease of turnover number, when compared with the native protein; Saccharomyces cerevisiae [Yu 2007]
- a mutant lacking a loop involved in ligand binding, showing reduced activity, and a mutant with a modified loop, which is more efficient with NADPH and NADH; Anabaena sp. [Danielson 1999]
- analysis of enzyme import rates into chloroplasts of diverse point mutated pea strains, overview; Pisum sativum [Chew 2003]
- cell-free enzyme synthesis, 71% of which is soluble, the enzyme is dimeric, requires FAD as a cofactor, and is more active than the native enzyme; Escherichia coli [Knapp 2004]
- construction of a deletion mutant lacking residues 317-349 forms a dimeric FAD-free apoenzyme; Plasmodium falciparum [Sarma 2003]
- introduction of silent random mutations in 5'-region to generate a His-tagged high-level expression clone; Anabaena sp. [Jiang 1999]
- A18E//N21W/R22N/N101D/K105D/R319A (mutant enzyme shows very little activity with GSSG in micromolar range but, on increasing the GSSG concentration to 20 mM some activity with GSSG can be detected. 1.5fold decrease in turnover-number for trypanothione, 9.5fold decrease in KM-value for trypanothione); Escherichia coli [Henderson 1991]
- A18E/N21W/R22N (mutant enzyme shows very little activity with GSSG in micromolar range but, on increasing the GSSG concentration to 20 mM some activity with GSSG can be detected. 1.6fold increase in turnover-number for trypanothione, 3fold decrease in KM-value for trypanothione); Escherichia coli [Henderson 1991]
- A18E/N21W/R22N/N101D/K105D (mutant enzyme shows very little activity with GSSG in micromolar range but, on increasing the GSSG concentration to 20 mM some activity with GSSG can be detected. 1.5fold increase in turnover-number for trypanothione, 6.7fold decrease in KM-value for trypanothione); Escherichia coli [Henderson 1991]
- A34E/R37W (glutathione reductase mutant, activity switches to trypanothione reductase, termed GRTR, 700fold more activity with trypanothione than with glutathione); Homo sapiens [Stoll 1997]
- N101D/K105D (about 2fold increase in KM-value for GSSG, 1.2fold decrease in turnover-number. 1.6fold decrease in turnover-number for trypanothione, 1.15fold increase in KM-value for trypanothione); Escherichia coli [Henderson 1991]
- N21R (1.6fold increase in KM-value for GSSG, 1.4fold decrease in turnover-number for GSSG, 1.2fold decrease in turnover-number for trypanothione, 2.3fold increase in turnover number for trypanothione); Escherichia coli [Henderson 1991]
- S150F (mutant displays strong inhibition of root growth and severe defects in the root apical meristem, with catalyitc activity being reduced to about 50%. The mutant accumulates high levels of GSSG and exhibits increased glutathione oxidation. The exogenous application of GSH or of dithiothreitol can rescue the root phenotype of mutant S150F); Arabidopsis thaliana [Yu 2013]
- Y114L (site-directed mutagenesis, mutant is insensitive to inactivation by peroxynitrite in contrast to the wild-type enzyme); Homo sapiens [Savvides 2002]
- Y114L (site-directed mutagenesis, mutant is insensitive to inactivation by peroxynitrite in contratst to the wild-type enzyme); Plasmodium falciparum [Savvides 2002]

Subunits:
- NADH promotes aggregation; Homo sapiens [Worthington 1976]
- enzyme is a fusion protein consisting of an N-terminal glutaredoxin domain and the thioredoxin reductase module; Mus musculus, Rattus norvegicus [Su 2005]
- enzyme structure comparison with the human enzyme, active site structure; Plasmodium falciparum [Sarma 2003]
- human enzyme structure comparison with the enzyme from Plasmodium falciparum, human parasite, active site structure; Homo sapiens [Sarma 2003]
- in absence of thiols the enzyme shows tendency to form aggregates; Homo sapiens [Worthington 1974]
- in absence of thiols, glutathione reductase shows a tendency to form tetramers and larger aggregates, catalytically active; Homo sapiens [Worthington 1975]
- three-dimensional structure; Homo sapiens [Schulz 1978]
- three-dimensional structure determination; Homo sapiens [Dringen 2002]
- x * 50000, SDS-PAGE; Lithobates sylvaticus [Dawson 2017]
- x * 53500, SDS-PAGE; Psychrobacter sp. ANT206 [Wang 2020]
- x * 53500, calculated, x * 53000, SDS-PAGE; Cenchrus americanus [Achary 2015]
- x * 55000, SDS-PAGE; Bos taurus [Ulusu 2007]
- x * 60400, calculated, x * 62000, SDS-PAGE, recombinant protein; Hevea brasiliensis [Deng 2015]
- dimer; Mus musculus, Escherichia coli, Rattus norvegicus, Sus scrofa, Bos taurus, Oryctolagus cuniculus, Spinacia oleracea, Meriones unguiculatus, Homo sapiens, Sphingomonas sp. [Schirmer 1989, Carlberg 1985a, Worthington 1976, Ermler 1991, Carlberg 1981b, VuThi 2019]
- dimer (2 * 40000, SDS-PAGE); Euglena gracilis [Shigeoka 1987]
- dimer (2 * 43000, SDS-PAGE); Gallus gallus [Erat 2005a]
- dimer (2 * 47000, SDS-PAGE, enzyme exists predominantly as a tetrameric species in equilibrium with a minor dimer fraction); Limnospira maxima [Rendon 1986]
- dimer (2 * 49000, SDS-PAGE); Escherichia coli [Scrutton 1987]
- dimer (2 * 50000, SDS-PAGE); Homo sapiens, Euglena gracilis [Worthington 1975, Montrichard 1999]
- dimer (2 * 50000, SDS-PAGE, 2 * 48700, MALDI-TOF); Colwellia psychrerythraea [Ji 2015]
- dimer (2 * 50000, SDS-PAGE, 2 * 49300, MALDI-TOF mass spectrometry); Physarum polycephalum [Minami 2003]
- dimer (2 * 50200); Phycomyces blakesleeanus [Montero 1988]
- dimer (2 * 51698, sequence calculation); Homo sapiens [Dringen 2002]
- dimer (2 * 52000, SDS-PAGE); Escherichia coli, Hemicentrotus pulcherrimus, Oryza sativa, Acidithiobacillus ferrooxidans [Pigiet 1977, Ii 1974, Ida 1971b, Sugio 1995]
- dimer (2 * 52000, SDS-PAGE, under native conditions the enzyme is found in dimeric form); Neospora caninum [Venancio-Brochi 2021]
- dimer (2 * 52500); Homo sapiens [Schirmer 1989, Untucht-Grau 1981]
- dimer (2 * 53000, SDS-PAGE); Oncorhynchus mykiss [Tekman 2008]
- dimer (2 * 53400, SDS-PAGE); Meriones unguiculatus [Le Trang 1983]
- dimer (2 * 54000, SDS-PAGE, gel filtration in presence of urea); Anabaena sp. [Serrano 1984]
- dimer (2 * 55000); Escherichia coli [Mata 1984]
- dimer (2 * 55000, SDS-PAGE); Mus musculus [Lopez-Barea 1979]
- dimer (2 * 55000, calf liver enzyme, SDS-PAGE); Bos taurus [Dringen 2002]
- dimer (2 * 56000, SDS-PAGE); Cyberlindnera mrakii, Pisum sativum [Miki 1996, Romero-Puertas 2006]
- dimer (2 * 56000, SDS-PAGE, enzyme can also be active as monomer); Oryctolagus cuniculus [Zanetti 1979]
- dimer (2 * 58000, SDS-PAGE); Bos taurus [Erat 2003]
- dimer (2 * 59000, SDS-PAGE); Sus scrofa [Boggaram 1979, Boggaram 1978]
- dimer (2 * 60000, SDS-PAGE); Rattus norvegicus, Triticum turgidum subsp. durum [Carlberg 1975, De Lamotte 2000]
- dimer (2 * 61000, SDS-PAGE); Rattus norvegicus [Adem 2016]
- dimer (2 * 62000, SDS-PAGE); Rattus norvegicus [Gonul Baltaci 2018]
- dimer (2 * 63000, SDS-PAGE); Moniezia expansa [McCallum 1995]
- dimer (2 * 64000, SDS-PAGE); Ovis aries [Acan 1989]
- dimer (2 * 65000, SDS-PAGE); Taenia crassiceps [Rendon 2004]
- dimer (2 * 66000, SDS-PAGE); Chlamydomonas reinhardtii [Serrano 1993]
- dimer (2 * 67000, SDS-PAGE); Haemonchus contortus [Plancarte 2017]
- dimer (2 * 72000, SDS-PAGE); Spinacia oleracea [Halliwell 1978]
- dimer (2 * 90000, SDS-PAGE); Schistosoma mansoni [Angelucci 2008]
- dimer (determination of shape and electrostatics of the large helices-containing cavity at the dimer interface); Plasmodium falciparum [Sarma 2003]
- dimer (homodimer); Escherichia coli [Knapp 2004]
- dimer (liver enzyme); Equus caballus [Dringen 2002]
- dimer (x-ray crystallography); Schistosoma mansoni [Sharma 2009]
- homodimer; Homo sapiens, Plasmodium falciparum, Vigna radiata var. radiata, Beta vulgaris, Triticum aestivum, Spinacia oleracea, Pisum sativum, Zea mays, Nicotiana tabacum, Glycine max, Arachis hypogaea, Cucumis sativus, Oryza sativa, Cucumis melo, Cajanus cajan, Citrullus lanatus, Acorus calamus, Citrus trifoliata, Mus musculus [Bauer 2006, Gill 2013, Hoffmann 2017]
- homodimer (2 * 50000, SDS-PAGE); Setaria cervi [Yadav 2013]
- homodimer (2 * 55000, SDS-PAGE); Oryza sativa, Setaria cervi [Kim 2012, Arora 2013]
- homodimer (2 * 57100, calculated for GR1 including the N-terminal His-tag); Arabidopsis thaliana [Marty 2009]
- homodimer (2 * 59000, native PAGE); Phaeodactylum tricornutum [Arias 2010]
- homodimer (2 * 60000, SDS-PAGE); Arabidopsis thaliana, Camelus dromedarius [Marty 2009, Al-Senaidy 2010]
- monomer (1 * 50000, gel filtration); Xanthomonas campestris [Loprasert 2005]
- monomer (1 * 54000-56000, SDS-PAGE); Chlamydomonas reinhardtii [Takeda 1993]
- monomer (1 * 54800, active monomeric form, SDS-PAGE); Ipomoea batatas [Chen 2009]
- monomer (1 * 55000, bovine brain enzyme, SDS-PAGE, 1 * 52000, bovine erythrocyte and liver enzyme, SDS-PAGE); Bos taurus [Dringen 2002]
- monomer (1 * 56000, SDS-PAGE, enzyme can also be active as dimer); Oryctolagus cuniculus [Zanetti 1979]
- monomer (1 * 60000, liver enzyme, SDS-PAGE); Rattus norvegicus [Dringen 2002]
- monomer (1 * 64000); Ovis aries [Dringen 2002]
- monomer (1 * 67000, liver enzyme); Oryctolagus cuniculus [Dringen 2002]
- oligomer (2 * 56000 + associated polypeptide 1 * 32000, SDS-PAGE); Triticum aestivum [Lascano 2001]
- oligomer (x * 57000 + x * 36000); Medicago sativa [Kidambi 1990]
- oligomer (x * 57000 + x * 37000, SDS-PAGE); Onobrychis viciifolia [Kidambi 1990]
- oligomer (x * 60000, SDS-PAGE); Pisum sativum [Connell 1986]
- tetramer; Pisum sativum [Bielawski 1986]
- tetramer (4 * 47000, SDS-PAGE, enzyme exists predominantly as a tetrameric species in equilibrium with a minor dimer fraction); Limnospira maxima [Rendon 1986]

Molecular weight:
- 100000 Da; Bos taurus, Phycomyces blakesleeanus, Homo sapiens, Escherichia coli [Carlberg 1985a, Montero 1988, Worthington 1976, Ermler 1991, Krauth-Siegel 1989]
- 100000 Da (analytical ultracentrifugation); Bos taurus [Carlberg 1981b]
- 100000 Da (calf liver enzyme, gel filtration); Bos taurus [Dringen 2002]
- 100000 Da (gel filtration); Gallus gallus, Homo sapiens [Erat 2005a, Dringen 2002]
- 100000 Da (gel filtration and PAGE); Acidithiobacillus ferrooxidans [Sugio 1995]
- 100000 Da (sedimentation equilibrium); Homo sapiens [Worthington 1975]
- 102000 Da (gel filtration); Hemicentrotus pulcherrimus [Ii 1974]
- 103000 Da (analytical ultracentrifugation); Sus scrofa [Boggaram 1979, Boggaram 1978]
- 104000 Da (PAGE at different acrylamide concentrations, gel filtration); Anabaena sp. [Serrano 1984]
- 104000 Da (gel filtration); Oryza sativa, Neospora caninum [Ida 1971a, Venancio-Brochi 2021]
- 105000 Da (gel filtration); Escherichia coli, Mus musculus, Oncorhynchus mykiss, Camelus dromedarius [Williams 1971, Lopez-Barea 1979, Pigiet 1977, Tekman 2008, Al-Senaidy 2010]
- 106000 Da (calculation from sedimentation and diffusion coefficients); Oryza sativa [Ida 1971b]
- 107000 Da (liver enzyme, gel filtration); Equus caballus [Dringen 2002]
- 107000 Da (native PAGE); Equus caballus [Garcia-Alfonso 1993]
- 108000 Da (ultracentrifugation in glycerol density gradient, dimer, enzyme can also be active also as monomer); Oryctolagus cuniculus [Zanetti 1979]
- 109000 Da; Escherichia coli [Mata 1984]
- 110000 Da (gel filtration); Plasmodium falciparum, Triticum turgidum subsp. durum, Setaria cervi [Krauth-Siegel 1996, De Lamotte 2000, Arora 2013]
- 114000 Da; Moniezia expansa [McCallum 1995]
- 116000 Da (gel filtration); Ovis aries [Acan 1989]
- 118000 Da (equilibrium sedimentation); Saccharomyces cerevisiae [Colman 1971]
- 118000 Da (gel filtration); Bos taurus [Erat 2003]
- 118000 Da (native molecular mass, native PAGE); Phaeodactylum tricornutum [Arias 2010]
- 120000 Da (gel filtration); Meriones unguiculatus [Le Trang 1983]
- 120000 Da (purified native isoform GR1, gel filtration); Arabidopsis thaliana [Marty 2009]
- 121000 Da (gel filtration); Rattus norvegicus [Adem 2016]
- 123000 Da (gel filtration); Cyberlindnera mrakii [Miki 1996]
- 125000 Da (gel filtration); Spinacia oleracea, Rattus norvegicus [Wirth 1978, Carlberg 1975]
- 126000 Da (gel filtration); Rattus norvegicus [Gonul Baltaci 2018]
- 127000 Da (gel filtration); Chlamydomonas reinhardtii [Serrano 1993]
- 134000 Da (gel filtration); Haemonchus contortus [Plancarte 2017]
- 136000 Da (gel filtration); Taenia crassiceps [Rendon 2004]
- 140000 Da (native PAGE); Medicago sativa [Kidambi 1990]
- 145000 Da (gel filtration); Spinacia oleracea [Halliwell 1978]
- 149000 Da (native PAGE); Onobrychis viciifolia [Kidambi 1990]
- 150000 Da (chloroplast enzyme, gel filtration); Triticum aestivum [Lascano 2001]
- 156000 Da (gel filtration); Pisum sativum [Bielawski 1986]
- 177000 Da (sedimentation equilibrium, tetramer, enzyme exists predominantly as a tetrameric species in equilibrium with a minor dimer fraction); Limnospira maxima [Rendon 1986]
- 32000 Da (2 * 56000 + associated polypeptide 1 * 32000, SDS-PAGE); Triticum aestivum [Lascano 2001]
- 36000 Da (x * 57000 + x * 36000); Medicago sativa [Kidambi 1990]
- 37000 Da (x * 57000 + x * 37000, SDS-PAGE); Onobrychis viciifolia [Kidambi 1990]
- 40000 Da (2 * 40000, SDS-PAGE); Euglena gracilis [Shigeoka 1987]
- 40000 Da (composed of two major proteins of 58000 and 40000 Da, SDS-PAGE); Phaeodactylum tricornutum [Arias 2010]
- 43000 Da (2 * 43000, SDS-PAGE); Gallus gallus [Erat 2005a]
- 47000 Da (2 * 47000, SDS-PAGE, enzyme exists predominantly as a tetrameric species in equilibrium with a minor dimer fraction); Limnospira maxima [Rendon 1986]
- 47000 Da (4 * 47000, SDS-PAGE, enzyme exists predominantly as a tetrameric species in equilibrium with a minor dimer fraction); Limnospira maxima [Rendon 1986]
- 47000 Da (one of two minor protein bands at 50000 and 47000 Da, SDS-PAGE); Nicotiana tabacum [Ding 2009]
- 48712 Da (calculated from sequence); Streptococcus thermophilus [Gholampour-Faroji 2019]
- 49000 Da (2 * 49000, SDS-PAGE); Escherichia coli [Scrutton 1987]
- 49300 Da (2 * 50000, SDS-PAGE, 2 * 49300, MALDI-TOF mass spectrometry); Physarum polycephalum [Minami 2003]
- 50000 Da (2 * 50000, SDS-PAGE); Homo sapiens, Euglena gracilis, Setaria cervi [Worthington 1975, Montrichard 1999, Yadav 2013]
- 50000 Da (2 * 50000, SDS-PAGE, 2 * 49300, MALDI-TOF mass spectrometry); Physarum polycephalum [Minami 2003]
- 50000 Da (SDS-PAGE); Xanthomonas campestris [Loprasert 2005]
- 50000 Da (one of two minor protein bands at 50000 and 47000 Da, SDS-PAGE); Nicotiana tabacum [Ding 2009]
- 50200 Da (2 * 50200); Phycomyces blakesleeanus [Montero 1988]
- 51698 Da (2 * 51698, sequence calculation); Homo sapiens [Dringen 2002]
- 52000 Da (2 * 52000, SDS-PAGE); Escherichia coli, Hemicentrotus pulcherrimus, Oryza sativa, Acidithiobacillus ferrooxidans [Pigiet 1977, Ii 1974, Ida 1971b, Sugio 1995]
- 52000 Da (bovine erythrocyte enzyme, gel fitration); Bos taurus [Dringen 2002]
- 52500 Da (2 * 52500); Homo sapiens [Schirmer 1989, Untucht-Grau 1981]
- 53000 Da (2 * 53000, SDS-PAGE); Oncorhynchus mykiss [Tekman 2008]
- 53000 Da (native PAGE and SDS-PAGE); Rattus norvegicus [Can 2010]
- 53400 Da (2 * 53400, SDS-PAGE); Meriones unguiculatus [Le Trang 1983]
- 53470 Da (subunit, calculated from amino acid sequence); Phaeodactylum tricornutum [Arias 2010]
- 53500 Da (SDS-PAGE); Psychrobacter sp. ANT206 [Wang 2020]
- 53600 Da (calculated from sequence of cDNA); Vigna unguiculata [Contour-Ansel 2006]
- 54000 Da (2 * 54000, SDS-PAGE, gel filtration in presence of urea); Anabaena sp. [Serrano 1984]
- 54000-56000 Da (gel filtration); Chlamydomonas reinhardtii [Takeda 1993]
- 54600 Da (quadrupol time of flight electrospray ionization mass spectrometry); Ipomoea batatas [Chen 2009]
- 54800 Da (1 * 54800, active monomeric form, SDS-PAGE); Ipomoea batatas [Chen 2009]
- 55000 Da (2 * 55000); Escherichia coli [Mata 1984]
- 55000 Da (2 * 55000, SDS-PAGE); Mus musculus, Oryza sativa, Setaria cervi [Lopez-Barea 1979, Kim 2012, Arora 2013]
- 55000 Da (SDS-PAGE); Trachemys scripta [Willmore 2007]
- 55000 Da (bovine brain enzyme, gel fitration); Bos taurus [Dringen 2002]
- 55000 Da (major protein band, approximately 55000 Da, SDS-PAGE); Nicotiana tabacum [Ding 2009]
- 55000 Da (x * 55000, SDS-PAGE); Bos taurus [Ulusu 2007]
- 55430 Da (calculated from sequence); Planiliza haematocheilus [Harasgama 2020]
- 56000 Da (2 * 56000 + associated polypeptide 1 * 32000, SDS-PAGE); Triticum aestivum [Lascano 2001]

References:
[Krauth-Siegel 1996] Krauth-Siegel, R.L.; Mueller, J.G.; Lottspeich, F.; Schirmer, R.H. Glutathione reductase and glutamate dehydrogenase of Plasmodium falciparum, the causative agent of tropical malaria (1996), Eur. J. Biochem., 235, 345-350.
[Schirmer 1989] Schirmer, R.H.; Krauth-Siegel, R.L.; Schulz, G.E. Glutathione reductase (1989), Coenzymes and cofactors, Glutathione, Chem. Biochem. Med. Aspects Pt. A (Dolphin D, Poulson R, Avromonic O, eds. ) John Wiley & Sons, New York, 3, 553-596.
[Colman 1971] Colman, R.F. Glutathione reductase (yeast) (1971), Methods Enzymol., 17, 500-503.
[Williams 1971] Williams, C.H.; Arscott, L.D. Glutathione reductase (Escherichia coli) (1971), Methods Enzymol., 17, 503-509.
[Carlberg 1985a] Carlberg, I.; Mannervik, B. Glutathione reductase (1985), Methods Enzymol., 113, 484-490.
[Schulz 1978] Schulz, G.E.; Schirmer, R.H.; Pai, E.F. The three-diemensional structure of glutathione reductase and its substrate complexes at 0.3 nm resolution (1978), Flavins and Flavoproteins (Proc. Int. Symp. , 6th, Meeting, Yagi, K. , Yamano, T. , eds. ), , 557-567.
[Scrutton 1987] Scrutton, N.S.; Berry, A.; Perham, R.N. Purification and characterization of glutathione reductase encoded by a cloned and over-expressed gene in Escherichia coli (1987), Biochem. J., 245, 875-880.
[Kidambi 1990] Kidambi, S.P.; Mahan, J.R.; Matches, A.G. Purification and thermal dependence of glutathione reductase from two forage legume species (1990), Plant Physiol., 92, 363-367.
[Acan 1989] Acan, N.L.; Tezcan, E.F. Sheep brain glutathione reductase: purification and general properties (1989), FEBS Lett., 250, 72-74.
[Montero 1988] Montero, S.; De Arriaga, D.; Soler, J. Purification and characterization of glutathione reductase from mycelium of Phycomyces blakesleeanus (1988), Biochim. Biophys. Acta, 952, 56-66.
[Shigeoka 1987] Shigeoka, S.; Onishi, T.; Nakano, Y.; Kitaoka, S. Characterization and physiological function of glutathione reductase in Euglena gracilis z (1987), Biochem. J., 242, 511-515.
[Boggaram 1979] Boggaram, V.; Brobjer, T.; Larson, K.; Mannervik, B. Purification of glutathione reductase from porcine erythrocytes by the use of affinity chromatography on 2,5-ADP-Sepharose 4B and crystallization of the enzyme (1979), Anal. Biochem., 98, 335-340.
[Boggaram 1978] Boggaram, V.; Larson, K.; Mannervik, B. Characterization of glutathione reductase from porcine erythrocytes (1978), Biochim. Biophys. Acta, 527, 337-347.
[Worthington 1974] Worthington, D.J.; Rosemeyer, M.A. Human glutathione reductase: purification of the crystalline enzyme from erythrocytes (1974), Eur. J. Biochem., 48, 167-177.
[Worthington 1976] Worthington, D.J.; Rosemeyer, M.A. Glutathione reductase from human erythrocytes. Catalytic properties and aggregation (1976), Eur. J. Biochem., 67, 231-238.
[Worthington 1975] Worthington, D.J.; Rosemeyer, M.A. Glutathione reductase from human erythrocytes. Molecular weight, subunit composition and aggregation properties (1975), Eur. J. Biochem., 60, 459-466.
[Untucht-Grau 1981] Untucht-Grau, R.; Schirmer, R.H.; Schirmer, I.; Krauth-Siegel, R.L. Glutathione reductase from human erythrocytes: amino-acid sequence of the structurally known FAD-binding domain (1981), Eur. J. Biochem., 120, 407-419.
[Connell 1986] Connell, J.P.; Mullet, J.E. Pea chloroplast glutathione reductase: purification and characterization (1986), Plant Physiol., 82, 351-356.
[Bielawski 1986] Bielawski, W.; Joy, K.W. Properties of glutathione reductase from chloroplasts and roots of pea (1986), Phytochemistry, 25, 2261-2265.
[Rendon 1986] Rendon, J.L.; Calcagno, M.; Mendoza-Hernandez, G.; Ondarza, R.N. Purification, properties, and oligomeric structure of glutathione reductase from the cyanobacterium Spirulina maxima (1986), Arch. Biochem. Biophys., 248, 215-223.
[Zanetti 1979] Zanetti, G. Rabbit liver glutathione reductase. Purification and properties (1979), Arch. Biochem. Biophys., 198, 241-246.
[Mata 1984] Mata, A.M.; Pinto, M.C. Purification by affinity chromatography of glutathione reductase (EC 1.6.4.2) from Escherichia coli and characterization of such enzyme (1984), Z. Naturforsch. C, 39, 908-915.
[Ermler 1991] Ermler, U.; Schulz, G.E. The three-dimensional structure of glutathione reductase from Escherichia coli at 3.0 A resolution (1991), Proteins Struct. Funct. Genet., 9, 174-179.
[Le Trang 1983] Le Trang, N.; Bhargava, K.K.; Cerami, A. Purification of glutathione reductase from gerbil liver in two steps (1983), Anal. Biochem., 133, 94-99.
[Serrano 1984] Serrano, A.; Rivas, J.; Losada, M. Purification and properties of glutathione reductase from the cyanobacterium Anabaena sp. strain 7119 (1984), J. Bacteriol., 158, 317-324.
[Carlberg 1981b] Carlberg, I.; Mannervik, B. Purification and characterization of glutathione reductase from calf liver. An improved procedure for affinity chromatography on 2,5-ADP-Sepharose 4B (1981), Anal. Biochem., 116, 531-536.
[Lopez-Barea 1979] Lopez-Barea, J.; Lee, C.Y. Mouse-liver glutathione reductase. Purification, kinetics, and regulation (1979), Eur. J. Biochem., 98, 487-499.
[Wirth 1978] Wirth, E.; Latzko, E. Partial purification and properties of spinach leaf glutathione reductase (1978), Z. Pflanzenphysiol., 89, 69-75.
[Halliwell 1978] Halliwell, B.; Foyer, C.H. Properties and physiological function of a glutathione reductase purified from spinach leaves by affinity chromatography (1978), Planta, 139, 9-17.
[Pigiet 1977] Pigiet, V.P.; Conley, R.R. Purification of thioredoxin, thioredoxin reductase, and glutathione reductase by affinity chromatography (1977), J. Biol. Chem., 252, 6367-6372.
[Carlberg 1975] Carlberg, I.; Mannervik, B. Purification and characterization of the flavoenzyme glutathione reductase from rat liver (1975), J. Biol. Chem., 250, 5475-5480.
[Ii 1974] Ii, I.; Sakai, H. Glutathione reductase in the sea urchin egg. I. Purification and general properties (1974), Biochim. Biophys. Acta, 350, 141-150.
[Ida 1971a] Ida, S.; Morita, Y. Studies on respiratory enzymes in rice kernel. Part VII. Purification of an acidic flavoprotein, glutathione reductase, from rice embryos (1971), Agric. Biol. Chem., 35, 1542-1549.
[Ida 1971b] Ida, S.; Morita, Y. Studies on respiratory enzymes in rice kernel. Part VIII. Enzymatic properties and physical and chemical characterization of glutathione reductase from rice embryos (1971), Agric. Biol. Chem., 35, 1550-1557.
[McCallum 1995] McCallum, M.J.; Barrett, J. The purification and properties of glutathione reductase from the cestode Moniezia expansa (1995), Int. J. Biochem. Cell Biol., 27, 393-401.
[Garcia-Alfonso 1993] Garcia-Alfonso, C.; Martinez-Galisteo, E.; Llobell, A.; Barcena, J.A.; Lopez-Barea, J. Horse-liver glutathione reductase: purification and characterization (1993), Int. J. Biochem., 25, 61-68.
[Serrano 1993] Serrano, A.; Llobell, A. Occurrence of two isoforms of glutathione reductase in the green alga Chlamydomonas reinhardtii (1993), Planta, 190, 199-205.
[Takeda 1993] Takeda, T.; Ishikawa, T.; Shigeoka, S.; Hirayama, O.; Mitsunaga, T. Purification and characterization of glutathione reductase from Chlamydomonas reinhardtii (1993), J. Gen. Microbiol., 139, 2233-2238.
[Jiang 1999] Jiang, F.; Mannervik, B. Optimized heterologous expression of glutathione reductase from cyanobacterium Anabaena PCC 7120 and characterization of the recombinant protein (1999), Protein Expr. Purif., 15, 92-98.
[Miki 1996] Miki, T.; Tsujimoto, Y.; Miyabe, S.; Sugiyama, K.i.; Izawa, S.; Inoue, Y.; Kimura, A. Oxidative stress response in yeast: purification and characterization of glutathione reductase from Hansenula mrakii (1996), Biosci. Biotechnol. Biochem., 60, 1207-1209.
[Sugio 1995] Sugio, T.; Matsugi, S.; Tanaka, T.; Fujita, M.; Tano, T. Purification and some properties of glutathione reductase from iron-oxidizing bacterium Thiobacillus ferrooxidans (1995), Biosci. Biotechnol. Biochem., 59, 1568-1570.
[Danielson 1999] Danielson, U.H.; Jiang, F.; Hansson, L.O.; Mannervik, B. Probing the kinetic mechanism and coenzyme specificity of glutathione reductase from the Cyanobacterium Anabaena PCC 7120 by redesign of the pyridine-nucleotide-binding site (1999), Biochemistry, 38, 9254-9263.
[De Lamotte 2000] De Lamotte, F.; Vianey-Liaud, N.; Duviau, M.P.; Kobrehel, K. Glutathione reductase in wheat grain. 1. Isolation and characterization (2000), J. Agric. Food Chem., 48, 4978-4983.
[Lascano 2001] Lascano, H.R.; Casano, L.M.; Melchiorre, M.N.; Trippi, V.S. Biochemical and molecular characterisation of wheat chloroplastic glutathione reductase (2001), Biol. Plant., 44, 509-516.
[Krauth-Siegel 1989] Krauth-Siegel, R.L.; Jockers-Scheruebl, M.C.; Becker, K.; Schirmer, R.H. NADPH-dependent disulphide reductases (1989), Biochem. Soc. Trans., 17, 315-317.
[Stoll 1997] Stoll, V.S.; Simpson, S.J.; Krauth-Siegel, R.L.; Walsh, C.T.; Pai, E.F. Glutathione reductase turned into trypanothione reductase: structural analysis of an engineered change in substrate specificity (1997), Biochemistry, 36, 6437-6447.
[Montrichard 1999] Montrichard, F.; Le Guen, F.; Laval-Martin, D.L.; Davioud-Charvet, E. Evidence for the co-existence of glutathione reductase and trypanothione reductase in the non-trypanosomatid Euglenozoa: Euglena gracilis Z (1999), FEBS Lett., 442, 29-33.
[Erat 2005a] Erat, M.; Demir, H.; Sakiroglu, H. Purification of glutathione reductase from chicken liver and investigation of kinetic properties (2005), Appl. Biochem. Biotechnol., 125, 127-138.
[Knapp 2004] Knapp, K.G.; Swartz, J.R. Cell-free production of active E. coli thioredoxin reductase and glutathione reductase (2004), FEBS Lett., 559, 66-70.
[Savvides 2002] Savvides, S.N.; Scheiwein, M.; Bohme, C.C.; Arteel, G.E.; Karplus, P.A.; Becker, K.; Schirmer, R.H. Crystal structure of the antioxidant enzyme glutathione reductase inactivated by peroxynitrite (2002), J. Biol. Chem., 277, 2779-2784.
[Su 2005] Su, D.; Novoselov, S.V.; Sun, Q.A.; Moustafa, M.E.; Zhou, Y.; Oko, R.; Hatfield, D.L.; Gladyshev, V.N. Mammalian selenoprotein thioredoxin/glutathione reductase: roles in disulfide bond formation and sperm maturation (2005), J. Biol. Chem., 280, 26491-26498.
[Minami 2003] Minami, Y.; Kohama, T.; Sekimoto, Y.J.; Akasaka, K.; Matsubara, H. Isolation and characterization of glutathione reductase from Physarum polycephalum and stage-specific expression of the enzyme in life-cycle stages with different oxidation-reduction levels (2003), J. Eukaryot. Microbiol., 50, 317-323.
[Sarma 2003] Sarma, G.N.; Savvides, S.N.; Becker, K.; Schirmer, M.; Schirmer, R.H.; Karplus, P.A. Glutathione reductase of the malarial parasite Plasmodium falciparum: crystal structure and inhibitor development (2003), J. Mol. Biol., 328, 893-907.
[Dringen 2002] Dringen, R.; Gutterer, J.M. Glutathione reductase from bovine brain (2002), Methods Enzymol., 348, 281-288.
[Rendon 2004] Rendon, J.L.; del Arenal, I.P.; Guevara-Flores, A.; Uribe, A.; Plancarte, A.; Mendoza-Hernandez, G. Purification, characterization and kinetic properties of the multifunctional thioredoxin-glutathione reductase from Taenia crassiceps metacestode (cysticerci) (2004), Mol. Biochem. Parasitol., 133, 61-69.
[Chew 2003] Chew, O.; Rudhe, C.; Glaser, E.; Whelan, J. Characterization of the targeting signal of dual-targeted pea glutathione reductase (2003), Plant Mol. Biol., 53, 341-356.
[Erat 2003] Erat, M.; Sakiroglu, H.; Ciftci, M. Purification and characterization of glutathione reductase from bovine erythrocytes (2003), Prep. Biochem. Biotechnol., 33, 283-300.
[Henderson 1991] Henderson, G.B.; Murgolo, N.J.; Kuriyan, J.; Osapay, K.; Kominos, D.; Berry, A.; Scrutton, N.S.; Hinchliffe, N.W.; Perham, R.N.; Cerami, A. Engineering the substrate specificity of glutathione reductase toward that of trypanothione reduction (1991), Proc. Natl. Acad. Sci. USA, 88, 8769-8773.
[Contour-Ansel 2006] Contour-Ansel, D.; Torres-Franklin, M.L.; Cruz DE Carvalho, M.H.; DArcy-Lameta, A.; Zuily-Fodil, Y. Glutathione reductase in leaves of cowpea: cloning of two cDNAs, expression and enzymatic activity under progressive drought stress, desiccation and abscisic acid treatment (2006), Ann. Bot., 98, 1279-1287.
[Loprasert 2005] Loprasert, S.; Whangsuk, W.; Sallabhan, R.; Mongkolsuk, S. The unique glutathione reductase from Xanthomonas campestris: gene expression and enzyme characterization (2005), Biochem. Biophys. Res. Commun., 331, 1324-1330.
[Bauer 2006] Bauer, H.; Fritz-Wolf, K.; Winzer, A.; Kuehner, S.; Little, S.; Yardley, V.; Vezin, H.; Palfey, B.; Schirmer, R.H.; Davioud-Charvet, E. A fluoro analogue of the menadione derivative 6-[2-(3-methyl)-1,4-naphthoquinolyl]hexanoic acid is a suicide substrate of glutathione reductase. Crystal structure of the alkylated human enzyme (2006), J. Am. Chem. Soc., 128, 10784-10794.
[Willmore 2007] Willmore, W.G.; Storey, K.B. Purification and properties of glutathione reductase from liver of the anoxia-tolerant turtle, Trachemys scripta elegans (2007), Mol. Cell. Biochem., 297, 139-149.
[Romero-Puertas 2006] Romero-Puertas, M.C.; Corpas, F.J.; Sandalio, L.M.; Leterrier, M.; Rodriguez-Serrano, M.; Del Rio, L.A.; Palma, J.M. Glutathione reductase from pea leaves: Response to abiotic stress and characterization of the peroxisomal isozyme (2006), New Phytol., 170, 43-52.
[Tekman 2008] Tekman, B.; Ozdemir, H.; Senturk, M.; Ciftci, M. Purification and characterization of glutathione reductase from rainbow trout (Oncorhynchus mykiss) liver and inhibition effects of metal ions on enzyme activity (2008), Comp. Biochem. Physiol. C, 148, 117-121.
[Ulusu 2007] Ulusu, N.N.; Tandogan, B. Purification and kinetic properties of glutathione reductase from bovine liver (2007), Mol. Cell. Biochem., 303, 45-51.
[Bashir 2007] Bashir, K.; Nagasaka, S.; Itai, R.N.; Kobayashi, T.; Takahashi, M.; Nakanishi, H.; Mori, S.; Nishizawa, N.K. Expression and enzyme activity of glutathione reductase is upregulated by Fe-deficiency in graminaceous plants (2007), Plant Mol. Biol., 65, 277-284.
[Angelucci 2008] Angelucci, F.; Miele, A.E.; Boumis, G.; Dimastrogiovanni, D.; Brunori, M.; Bellelli, A. Glutathione reductase and thioredoxin reductase at the crossroad: the structure of Schistosoma mansoni thioredoxin glutathione reductase (2008), Proteins, 72, 936-945.
[Yu 2007] Yu, J.; Zhou, C. Crystal structure of glutathione reductase Glr1 from the yeast Saccharomyces cerevisiae (2007), Proteins Struct. Funct. Bioinform., 68, 972-979.
[Chen 2009] Chen, C.J.; Huang, C.Y.; Huang, J.K.; Lin, C.Y.; Lin, C.T. Cloning, expression, and purification of a functional glutathione reductase from sweet potato (Ipomoea batatas [L.] Lam): Kinetic studies and characterization (2009), J. Agric. Food Chem., 57, 4403-4408.
[Sharma 2009] Sharma, M.; Khanna, S.; Bulusu, G.; Mitra, A. Comparative modeling of thioredoxin glutathione reductase from Schistosoma mansoni: a multifunctional target for antischistosomal therapy (2009), J. Mol. Graph. Model., 27, 665-675.
[Ding 2009] Ding, S.; Lu, Q.; Zhang, Y.; Yang, Z.; Wen, X.; Zhang, L.; Lu, C. Enhanced sensitivity to oxidative stress in transgenic tobacco plants with decreased glutathione reductase activity leads to a decrease in ascorbate pool and ascorbate redox state (2009), Plant Mol. Biol., 69, 577-592.
[Marty 2009] Marty, L.; Siala, W.; Schwarzlaender, M.; Fricker, M.D.; Wirtz, M.; Sweetlove, L.J.; Meyer, Y.; Meyer, A.J.; Reichheld, J.P.; Hell, R. The NADPH-dependent thioredoxin system constitutes a functional backup for cytosolic glutathione reductase in Arabidopsis (2009), Proc. Natl. Acad. Sci. USA, 106, 9109-9114.
[Arias 2010] Arias, D.G.; Marquez, V.E.; Beccaria, A.J.; Guerrero, S.A.; Iglesias, A.A. Purification and characterization of a glutathione reductase from Phaeodactylum tricornutum (2010), Protist, 161, 91-101.
[Can 2010] Can, B.; Kulaksiz Erkmen, G.; Dalmizrak, O.; Ogus, I.H.; Ozer, N. Purification and characterisation of rat kidney glutathione reductase (2010), Protein J., 29, 250-256.
[Al-Senaidy 2010] Al-Senaidy, A. Purification and characterization of glutathione reductase from camel (Camelus dromedaries) erythrocytes (2010), Eur. J. Sci. Res., 48, 142-154.
[Kim 2012] Kim, I.S.; Kim, Y.S.; Yoon, H.S. Glutathione reductase from Oryza sativa increases acquired tolerance to abiotic stresses in a genetically modified Saccharomyces cerevisiae strain (2012), J. Microbiol. Biotechnol., 22, 1557-1567.
[Arora 2013] Arora, K.; Ahmad, R.; Srivastava, A. Purification and characterization of glutathione reductase (E.C. 1.8.1.7) from bovine filarial worms Setaria cervi (2013), J. Parasit. Dis., 37, 94-104.
[Yadav 2013] Yadav, S.S.; Srikanth, E.; Singh, N.; Rathaur, S. Identification of GR and TrxR systems in Setaria cervi: Purification and characterization of glutathione reductase (2013), Parasitol. Int., 62, 193-198.
[Gill 2013] Gill, S.S.; Anjum, N.A.; Hasanuzzaman, M.; Gill, R.; Trivedi, D.K.; Ahmad, I.; Pereira, E.; Tuteja, N. Glutathione and glutathione reductase: a boon in disguise for plant abiotic stress defense operations (2013), Plant Physiol. Biochem., 70, 204-212.
[Plancarte 2017] Plancarte, A.; Nava, G.; Munguia, J.A. A new thioredoxin reductase with additional glutathione reductase activity in Haemonchus contortus (2017), Exp. Parasitol., 177, 82-92 .
[Ji 2015] Ji, M.; Barnwell, C.V.; Grunden, A.M. Characterization of recombinant glutathione reductase from the psychrophilic Antarctic bacterium Colwellia psychrerythraea (2015), Extremophiles, 19, 863-874 .
[Adem 2016] Adem, S.; Ciftci, M. Purification and Characterization of glucose 6-phosphate dehydrogenase, 6-phosphogluconate dehydrogenase, and glutathione reductase from rat heart and inhibition effects of furosemide, digoxin, and dopamine on the enzymes aActivities (2016), J. Biochem. Mol. Toxicol., 30, 295-301 .
[Dawson 2017] Dawson, N.J.; Storey, K.B. Passive regeneration of glutathione Glutathione reductase regulation from the freeze-tolerant North American wood frog, Rana sylvatica (2017), J. Exp. Biol., 220, 3162-3171 .
[Achary 2015] Achary, V.M.; Reddy, C.S.; Pandey, P.; Islam, T.; Kaul, T.; Reddy, M.K. Glutathione reductase a unique enzyme molecular cloning, expression and biochemical characterization from the stress adapted C4 plant, Pennisetum glaucum (L.) R. Br (2015), Mol. Biol. Rep., 42, 947-962 .
[Yu 2013] Yu, X.; Pasternak, T.; Eiblmeier, M.; Ditengou, F.; Kochersperger, P.; Sun, J.; Wang, H.; Rennenberg, H.; Teale, W.; Paponov, I.; Zhou, W.; Li, C.; Li, X.; Palme, K. Plastid-localized glutathione reductase2-regulated glutathione redox status is essential for Arabidopsis root apical meristem maintenance (2013), Plant Cell, 25, 4451-4468 .
[Deng 2015] Deng, Z.; Zhao, M.; Liu, H.; Wang, Y.; Li, D. Molecular cloning, expression profiles and characterization of a glutathione reductase in Hevea brasiliensis (2015), Plant Physiol. Biochem., 96, 53-63 .
[Gonul Baltaci 2018] Gonul Baltaci, N.; Guler, C.; Ceylan, H.; Kalin, S.N.; Adem, S.; Kocpinar, E.F.; Erdogan, O.; Budak, H. In vitro and in vivo effects of iron on the expression and activity of glucose 6-phosphate dehydrogenase, 6-phosphogluconate dehydrogenase, and glutathione reductase in rat spleen (2018), J. Biochem. Mol. Toxicol., 2018, e22229 .
[Gholampour-Faroji 2019] Gholampour-Faroji, N.; Farazmand, R.; Hemmat, J.; Haddad-Mashadrizeh, A. Modeling, stability and the activity assessment of glutathione reductase from Streptococcus thermophilus insights from the in-silico simulation study (2019), Comput. Biol. Chem., 83, 107121 .
[Harasgama 2020] Harasgama, J.C.; Kasthuriarachchi, T.D.W.; Kwon, H.; Wan, Q.; Lee, J. Molecular and functional characterization of a mitochondrial glutathione reductase homolog from redlip mullet (Liza haematocheila) Disclosing its antioxidant properties in the fish immune response mechanism (2020), Dev. Comp. Immunol., 113, 103785 .
[VuThi 2019] VuThi, H.; Jang, S.H.; Lee, C. Cloning and characterization of a thermostable glutathione reductase from a psychrophilic Arctic bacterium Sphingomonas sp. (2019), FEMS Microbiol. Lett., 366, fnz218 .
[Venancio-Brochi 2021] Venancio-Brochi, J.C.; Pereira, L.M.; Calil, F.A.; Teixeira, O.; Baroni, L.; Abreu-Filho, P.G.; Braga, G.U.L.; Nonato, M.C.; Yatsuda, A.P. Glutathione reductase A cytoplasmic antioxidant enzyme and a potential target for phenothiazinium dyes in Neospora caninum (2021), Int. J. Biol. Macromol., 187, 964-975 .
[Wang 2020] Wang, Y.; Wang, Q.; Hou, Y. A new cold-adapted and salt-tolerant glutathione reductase from antarctic psychrophilic bacterium Psychrobacter sp. and its resistance to oxidation (2020), Int. J. Mol. Sci., 21, 420 .
[Hoffmann 2017] Hoffmann, C.; Dietrich, M.; Herrmann, A.K.; Schacht, T.; Albrecht, P.; Methner, A. Dimethyl fumarate induces glutathione recycling by upregulation of glutathione reductase (2017), Oxid. Med. Cell. Longev., 2017, 6093903 .